Pathway: glycogen biosynthesis
Organism: Salmonella heidelberg (strain SL476)

Class: Glycan biosynthesis

Member: Glycogen synthase, gene glgA (SeHA_C3844), UniProt B4T867, EC 2.4.1.21
  [(1->4)-alpha-D-glucosyl](n) + ADP-alpha-D-glucose = [(1->4)-alpha-D-glucosyl](n+1) + ADP + H(+) [RHEA:18189]
  Function: Synthesizes alpha-1,4-glucan chains using ADP-glucose.
  Evidence for the pathway: by sequence model
Member: Glucose-1-phosphate adenylyltransferase, gene glgC (SeHA_C3845), UniProt B4T868, EC 2.7.7.27
  alpha-D-glucose 1-phosphate + ATP + H(+) = ADP-alpha-D-glucose + diphosphate [RHEA:12120]
  Regulation: Allosterically activated by fructose-1,6-bisphosphate (F16BP) and inhibited by AMP.
  Evidence for the pathway: by sequence model
